# Twin-arginine translocation complex
Organism: Escherichia coli K-12
Complex Portal accession: CPX-3445
Also called: TAT complex

Proton motive force dependent transporter of folded precursor proteins containing a SRRxFLK (TAT) sequence motif in the N-terminal part of their signal sequences across the cytoplasmic membrane.

Properties: tatB binds to two different sites on tatC monomers thereby forming circular, hetero-multimeric substrate receptor complexes. tatA associates with tatB-tatC and the signal peptide and may oligmerise to form the translocation pore. tatE could fulfil a role in the recruitment of tatA to the tatBC receptor complex through hetero-oligomerization with tatA and may function as a nucleation point for tatBC-dependent oligomerization of tatA.

Gene Ontology: plasma membrane (GO:0005886); TAT protein transport complex (GO:0033281); protein transport by the Tat complex (GO:0043953)

Components:
- tatE (Sec-independent protein translocase protein TatE, UniProt P0A843)
- tatC (Sec-independent protein translocase protein TatC, UniProt P69423)
- tatB (Sec-independent protein translocase protein TatB, UniProt P69425)
- tatA (Sec-independent protein translocase protein TatA, UniProt P69428)

Evidence: biological system reconstruction evidence based on inference from background scientific knowledge used in manual assertion (ECO:0005547)